MNXR154605: Efflux of AM1A4N-cyclosporine into bile

Reaction: H(+) [side 1] + ADP [side 1] + AM1A4N (cyclosporine) [side 2] + phosphate [side 1] = ATP [side 1] + AM1A4N (cyclosporine) [side 1] + H2O [side 1]
Mass and charge balanced. Transport between compartments.
Compounds:
- H(+) (MNXM1; mnx:PROTON), H, charge 1, SMILES [H+]
- ADP (MNXM40333; chebi:456216), C10H12N5O10P2, charge -3, SMILES NC1=NC=NC2=C1N=CN2[C@@H]1O[C@H](COP(=O)([O-])OP(=O)([O-])[O-])[C@@H](O)[C@H]1O
- AM1A4N (cyclosporine) (MNXM744605; biggM:am1a4ncs), C61H106N11O14, charge -1, SMILES CCC1N=C(O)C(C(O)C(C)CC=CC(=O)O)N(C)C(=O)C(C(C)C)N(C)C(=O)C(CC(C)C)N(C)C(=O)C(CC(C)C)N(C)C(=O)C(C)N=C(O)C(C)N=C(O)C(CC(C)C)N(C)C(=O)C(C(C)C)N=C(O)C(CC(C)C)N=C([O-])CN(C)C1=O
- phosphate (MNXM9; chebi:43474), HO4P, charge -2, SMILES [H]OP(=O)([O-])[O-]
- ATP (MNXM3; chebi:30616), C10H12N5O13P3, charge -4, SMILES NC1=NC=NC2=C1N=CN2[C@@H]1O[C@H](COP(=O)([O-])OP(=O)([O-])OP(=O)([O-])[O-])[C@@H](O)[C@H]1O
- H2O (WATER; mnx:WATER), H2O, charge 0, SMILES [H]O[H]

The same reaction in each source database:
- BiGG AM1A4NCSteb (Efflux of AM1A4N-cyclosporine into bile): ADP C10H12N5O10P2 [cytosol] + H+ [cytosol] + Phosphate [cytosol] + AM1A4N (cyclosporine) [extracellular] = ATP C10H12N5O13P3 [cytosol] + H2O H2O [cytosol] + AM1A4N (cyclosporine) [cytosol]
- VMH AM1A4NCSteb: Water [cytosol] + ATP [cytosol] + AM1A4N (cyclosporine) [cytosol] => h [cytosol] + ADP [cytosol] + hydrogenphosphate [cytosol] + AM1A4N (cyclosporine) [extracellular]
